Glutathione S-transferase (gst, b1635, UniProt P0A9D2)

Organism: Escherichia coli K-12 MG1655
EC: 2.5.1.18
Location: Cytoplasm
General function: Involved in protein binding
Specific function: Conjugation of reduced glutathione to a wide number of exogenous and endogenous hydrophobic electrophiles

Pathways
Drug metabolism - cytochrome P450 (ec00982); Glutathione metabolism (ec00480); Metabolism of xenobiotics by cytochrome P450 (ec00980)

Reactions
RX + Glutathione => HX + R-S-glutathione (PMID 22102590)
RX + Glutathione <=> Halide + R-S-Glutathione
Trichloroethene + Glutathione <=> S-(1,2-Dichlorovinyl)glutathione + Hydrochloric acid
1,2-Dibromoethane + Glutathione + Hydrogen ion <=> Glutathione episulfonium ion + 2 Hydrobromic acid
Aflatoxin B1-exo-8,9-epoxide + Glutathione <=> Aflatoxin B1exo-8,9-epoxide-GSH

Metabolites
(1R)-Glutathionyl-(2R)-hydroxy-1,2-dihydronaphthalene; (1R)-Hydroxy-(2R)-glutathionyl-1,2-dihydronaphthalene; (1R,2S)-Naphthalene 1,2-oxide; (1S)-Hydroxy-(2S)-glutathionyl-1,2-dihydronaphthalene; 1-Nitro-5-glutathionyl-6-hydroxy-5,6-dihydronaphthalene; 1-Nitro-5-hydroxy-6-glutathionyl-5,6-dihydronaphthalene; 1-Nitro-7-glutathionyl-8-hydroxy-7,8-dihydronaphthalene; 1-Nitro-7-hydroxy-8-glutathionyl-7,8-dihydronaphthalene; 1-Nitronaphthalene-5,6-oxide; 1-Nitronaphthalene-7,8-oxide; 2,2-Dichloroacetaldehyde; 2,3-Dihydro-2-S-glutathionyl-3-hydroxy bromobenzene; 2-(S-Glutathionyl)acetyl chloride; 2-(S-Glutathionyl)acetyl glutathione; 3,4-Dihydro-3-hydroxy-4-S-glutathionyl bromobenzene; 4,5-Dihydro-4-hydroxy-5-S-glutathionyl-benzo[a]pyrene; 4-Glutathionyl cyclophosphamide; 7,8-Dihydro-7-hydroxy-8-S-glutathionyl-benzo[a]pyrene; Benzo[a]pyrene-4,5-oxide; Benzo[a]pyrene-7,8-diol; Bromobenzene-2,3-oxide; Bromobenzene-3,4-oxide; Glutathione; Glutathione episulfonium ion; Halide; Hydrogen ion; S-(1,2-Dichlorovinyl)glutathione; S-(2,2-Dichloro-1-hydroxy)ethyl glutathione; S-(2-Chloroacetyl)glutathione; S-(Formylmethyl)glutathione; Water

References
PMID 9097039, PMID 2185038, PMID 9278503, PMID 16738553, PMID 9680481, PMID 7798255